MNXR201050: reaction in the MetaNetX namespace

Reaction: a fatty acyl-CoA (MNXM1371183) + a 1,2-diacylglycerol (MNXM738568) = CoA (MNXM727276) + a triacylglycerol (MNXM732992)
Not balanced or not checked.
Compounds:
- a fatty acyl-CoA (MNXM1371183; chebi:77636), C22H31N7O17P3S*, charge -4, SMILES [*]C(=O)SCCNC(=O)CCNC(=O)[C@H](O)C(C)(C)COP(=O)([O-])OP(=O)([O-])OC[C@H]1O[C@@H](N2C=NC3=C2N=CN=C3N)[C@H](O)[C@@H]1OP(=O)([O-])[O-]
- a 1,2-diacylglycerol (MNXM738568; chebi:49172), C5H6O5*2, charge 0, SMILES [*]C(=O)OCC(CO)OC([*])=O
- CoA (MNXM727276; chebi:57287), C21H32N7O16P3S, charge -4, SMILES CC(C)(COP(=O)([O-])OP(=O)([O-])OC[C@H]1O[C@@H](N2C=NC3=C2N=CN=C3N)[C@H](O)[C@@H]1OP(=O)([O-])[O-])[C@@H](O)C(=O)NCCC(=O)NCCS
- a triacylglycerol (MNXM732992; chebi:17855), C6H5O6*3, charge 0, SMILES [*]C(=O)OCC(COC([*])=O)OC([*])=O

The same reaction in each source database:
- Rhea 68120: a 1,2-diacylglycerol + a fatty acyl-CoA = a triacylglycerol + CoA
